Ripor2 (MGI:MGI:2444879)
GO-CAM causal activity model. Organism: Mus musculus.

Annotated activities:
- Ripor2 acts causally upstream of or within sensory perception of sound [sequence orthology: GO_REF:0000008]
Other statements:
- Ripor2 (located in apical plasma membrane) [sequence orthology: GO_REF:0000008]
- Ripor2 (located in stereocilium membrane) [sequence orthology: GO_REF:0000008]